Sodium molybdate (cpd11145) in ModelSEED biochemistry

formula MoNa2O4, charge 0, mass 160.0; SMILES [Na+].[Na+].[O]=[Mo](=[O])([O-])[O-]; InChIKey TVXXNOYZHKPKGW-UHFFFAOYSA-N

Synonyms: Sodium molybdate(VI)

KEGG C15455

Formed in:
- Sodium molybdate [inside] <=> Sodium molybdate [outside] (rxn39111)